SSBP2-INTS3-C90ORF80
Signalling relations curated in SPIKE. Organism: Homo sapiens.
Involved in HR

THE JOURNAL OF BIOLOGICAL CHEMISTRY VOL. 284, NO. 35, pp. 2352523531, August 28, 2009

Complex with members: INTS3, SSBP2